MNXR200934: reaction in the MetaNetX namespace

Reaction: adenosine 3',5'-bisphosphate (MNXM1103458) + S-(6Z-octenoyl)-4'-phosphopantetheine (MNXM1129259) + 2 H(+) (MNXM1) = (6Z)-octenoyl-CoA (MNXM1129258) + H2O (WATER)
Mass and charge balanced.
Compounds:
- adenosine 3',5'-bisphosphate (MNXM1103458; chebi:58343), C10H11N5O10P2, charge -4, SMILES NC1=NC=NC2=C1N=CN2[C@@H]1O[C@H](COP(=O)([O-])[O-])[C@@H](OP(=O)([O-])[O-])[C@H]1O
- S-(6Z-octenoyl)-4'-phosphopantetheine (MNXM1129259; chebi:172384), C19H33N2O8PS, charge -2, SMILES C/C=C\CCCCC(=O)SCCNC(=O)CCNC(=O)[C@H](O)C(C)(C)COP(=O)([O-])[O-]
- H(+) (MNXM1; mnx:PROTON), H, charge 1, SMILES [H+]
- (6Z)-octenoyl-CoA (MNXM1129258; chebi:172383), C29H44N7O17P3S, charge -4, SMILES C/C=C\CCCCC(=O)SCCNC(=O)CCNC(=O)[C@H](O)C(C)(C)COP(=O)([O-])OP(=O)([O-])OC[C@H]1O[C@@H](N2C=NC3=C2N=CN=C3N)[C@H](O)[C@@H]1OP(=O)([O-])[O-]
- H2O (WATER; mnx:WATER), H2O, charge 0, SMILES [H]O[H]

The same reaction in each source database:
- Rhea 67528: (6Z)-octenoyl-CoA + H2O = S-(6Z-octenoyl)-4'-phosphopantetheine + adenosine 3',5'-bisphosphate + 2 H(+)
